Organism: Homo sapiens

Ligands in cell-cell communication lists:
1. WNT9A (Protein Wnt-9a): listed by ICELLNET v2; Wnt pathway; PMID 31110287

Receptor: FZD9+LRP6+EGFR